Piezo1 (MGI:MGI:3603204)
Organism: Mus musculus
Type: Gene Ontology causal activity model

Annotated activities:
- PR:000050539 has mechanosensitive monoatomic cation channel activity [physical interaction: PMID 32142647]
- Piezo1 has mechanosensitive monoatomic cation channel activity [direct assay, mutant phenotype: PMID 32142647]
- Piezo1 has mechanosensitive monoatomic ion channel activity [direct assay: PMID 20813920]
- PR:000050539 acts causally upstream of or within monoatomic cation transport [physical interaction: PMID 32142647]
- Piezo1 acts causally upstream of or within regulation of membrane potential [mutant phenotype: PMID 20813920]
- Piezo1 acts causally upstream of or within monoatomic cation transport [direct assay, mutant phenotype: PMID 32142647]
- Piezo1 acts causally upstream of or within detection of mechanical stimulus [mutant phenotype: PMID 20813920]
- Piezo1 has monoatomic cation channel activity [direct assay: PMID 20813920]
- PR:000050539 has protein binding; input Piezo1 [physical interaction: PMID 32142647]
- Piezo1 has protein binding; input PR:000050539 [physical interaction: PMID 32142647]
Other statements:
- PR:000050539 (located in plasma membrane) [direct assay: PMID 32142647]
- Piezo1 (located in plasma membrane) [direct assay: PMID 20813920]
- Piezo1 (located in plasma membrane) [direct assay: PMID 32142647]